1-deoxy-D-xylulose 5-phosphate biosynthesis in Salmonella schwarzengrund (strain CVM19633)

Class: Metabolic intermediate biosynthesis

Sub-pathway: 1-deoxy-D-xylulose 5-phosphate from D-glyceraldehyde 3-phosphate and pyruvate
Step 1 of 1: 1-deoxy-D-xylulose-5-phosphate synthase, gene dxs (SeSA_A0482), UniProt B4TMA2, EC 2.2.1.7
  D-glyceraldehyde 3-phosphate + pyruvate + H(+) = 1-deoxy-D-xylulose 5-phosphate + CO2 [RHEA:12605]
  Cofactors: Mg(2+), thiamine diphosphate
  Function: Catalyzes the acyloin condensation reaction between C atoms 2 and 3 of pyruvate and glyceraldehyde 3-phosphate to yield 1-deoxy-D-xylulose-5-phosphate (DXP).
  Evidence for the pathway: by sequence model
